UDP-N-acetyl-alpha-D-glucosamine biosynthesis in Anaeromyxobacter sp. (strain K)

Class: Nucleotide-sugar biosynthesis

Sub-pathway: N-acetyl-alpha-D-glucosamine 1-phosphate from alpha-D-glucosamine 6-phosphate (route II)
Step 2 of 2: Bifunctional protein GlmU, gene glmU (AnaeK_4068), UniProt B4UGJ1, EC 2.7.7.23, 2.3.1.157
  alpha-D-glucosamine 1-phosphate + acetyl-CoA = N-acetyl-alpha-D-glucosamine 1-phosphate + CoA + H(+) [RHEA:13725]
  N-acetyl-alpha-D-glucosamine 1-phosphate + UTP + H(+) = UDP-N-acetyl-alpha-D-glucosamine + diphosphate [RHEA:13509]
  Cofactors: Mg(2+)
  Location: Cytoplasm
  Function: Catalyzes the last two sequential reactions in the de novo biosynthetic pathway for UDP-N-acetylglucosamine (UDP-GlcNAc). The C-terminal domain catalyzes the transfer of acetyl group from acetyl coenzyme A to glucosamine-1-phosphate (GlcN-1-P) to produce N-acetylglucosamine-1-phosphate (GlcNAc-1-P), which is converted into UDP-GlcNAc by the transfer of uridine 5-monophosphate (from uridine 5-triphosphate), a reaction catalyzed by the N-terminal domain.
  Evidence for the pathway: by sequence model

Sub-pathway: UDP-N-acetyl-alpha-D-glucosamine from N-acetyl-alpha-D-glucosamine 1-phosphate
Step 1 of 1: Bifunctional protein GlmU, gene glmU (AnaeK_4068), UniProt B4UGJ1, EC 2.7.7.23, 2.3.1.157
  alpha-D-glucosamine 1-phosphate + acetyl-CoA = N-acetyl-alpha-D-glucosamine 1-phosphate + CoA + H(+) [RHEA:13725]
  N-acetyl-alpha-D-glucosamine 1-phosphate + UTP + H(+) = UDP-N-acetyl-alpha-D-glucosamine + diphosphate [RHEA:13509]
  Cofactors: Mg(2+)
  Location: Cytoplasm
  Evidence for the pathway: by sequence model
